# NCOR2-THRB-TRIP4 complex

Organism: Homo sapiens
Source: CORUM
Cell line: HeLa cells
Purification: gst pull down
Reference: PMID 10454579

In contrast to the THRB-TRIP4 complex, formation of the NCOR2-THRB-TRIP4 complex is ligand-independent.

Subunits (3):
- NCOR2 (nuclear receptor corepressor 2): Nuclear receptor corepressor 2
- THRB (thyroid hormone receptor beta): Thyroid hormone receptor beta
- TRIP4 (thyroid hormone receptor interactor 4): Activating signal cointegrator 1

Synonyms: SMRT-THRB-ASC1 complex
Functions: nucleus; positive regulation of DNA-templated transcription; cellular response to thyroid hormone stimulus
